Kinetic measurements of one enzymatic reaction
Escherichia coli: Ligases forming aminoacyl-tRNA and related compounds (EC 6.1.1), gluQ (P27305). Source: Crystal structure of glutamyl-queuosine tRNAAsp synthetase complexed with L-glutamate: structural elements mediating tRNA-independent activation of glutamate and glutamylation of tRNAAsp anticodon (PMID 18602926).
  - forward direction; Kd(D-Glutamate) 0.0123 M, concentration(Enzyme) 2e-06 M, concentration(D-Glutamate) 0 to 0.017 M
  - forward direction; Kd(D-Glutamate) 0.0083 M, concentration(Enzyme) 2e-06 M, concentration(ATP) 0.001 M, concentration(D-Glutamate) 0 to 0.005 M

Reaction: ATP + D-Glutamate + tRNA(Asp) <-> Diphosphate + AMP + D-Glutamyl-tRNA(Asp) (SABIO-RK)